Ilp4
Organism: Drosophila melanogaster
Protein name: Insulin-like peptide 4

Receptors in cell-cell communication lists:
- InR (Insulin-like receptor): listed by FlyPhoneDB, FlyPhoneDB2; INSULIN signaling pathway; high rank; annotation
- CG10738: listed by FlyPhoneDB2; other; low rank; prediction
- CG11007 (Thioredoxin-related transmembrane protein 2 homolog): listed by FlyPhoneDB2; other; low rank; prediction
- CG15760: listed by FlyPhoneDB2; other; low rank; prediction
- CG31145 (Extracellular serine/threonine protein CG31145): listed by FlyPhoneDB2; other; low rank; prediction
- EMC10: listed by FlyPhoneDB2; other; low rank; prediction
- Octbeta2R (Octopamine receptor beta-2R): listed by FlyPhoneDB2; other; moderate rank; prediction
- PGRP-LC (Peptidoglycan-recognition protein LC): listed by FlyPhoneDB2; other; low rank; prediction
- babo (Receptor protein serine/threonine kinase babo): listed by FlyPhoneDB2; other; low rank; prediction
- flz (Serine protease filzig): listed by FlyPhoneDB2; other; low rank; prediction
- nrv2 (Sodium/potassium-transporting ATPase subunit beta-2): listed by FlyPhoneDB2; other; low rank; prediction
- sax: listed by FlyPhoneDB2; other; low rank; prediction
- tkv: listed by FlyPhoneDB2; other; low rank; prediction